Organism: Mus musculus

Ligands in cell-cell communication lists:
- Fgf1 (Fibroblast growth factor 1): listed by Baccin 2020, Cain 2020, CellChatDB v2, CellTalkDB, ConnectomeDB2025, Ding 2016, LIANA mouse consensus, NicheNet v1, Skelly 2018, Yuzwa 2016; FGF signalling; secreted signaling; inferred from the human pair; GrowthFactor; secreted ligand; curators' verdict: correct; PMID 4393358, 16597617, 10618369, 11069186, 14732692
- Fgf10 (Fibroblast growth factor 10): listed by Baccin 2020, Cain 2020, CellChatDB v2, CellTalkDB, ConnectomeDB2025, Ding 2016, LIANA mouse consensus, NicheNet v1, Skelly 2018, Yuzwa 2016; FGF signalling; secreted signaling; inferred from the human pair; GrowthFactor; ecm ligand; curators' verdict: not expressed; PMID 4393358, 28981091, 9582367, 16597617, 12591959
- Fgf2 (Fibroblast growth factor 2): listed by Baccin 2020, Cain 2020, CellChatDB v2, CellTalkDB, ConnectomeDB2025, Ding 2016, LIANA mouse consensus, NicheNet v1, Skelly 2018, Yuzwa 2016; FGF signalling; secreted signaling; inferred from the human pair; Cytokine; secreted ligand; curators' verdict: not expressed; PMID 4393358, 10950949, 24563485, 16597617, 23403721, 8663044
- Fgf3 (Fibroblast growth factor 3): listed by Baccin 2020, Cain 2020, CellChatDB v2, CellTalkDB, ConnectomeDB2025, Ding 2016, LIANA mouse consensus, NicheNet v1, Skelly 2018, Yuzwa 2016; FGF signalling; secreted signaling; GrowthFactor; secreted ligand; curators' verdict: not expressed; PMID 4393358, 16597617, 23403721, 7592624, 8663044
- Fgf6 (Fibroblast growth factor 6): listed by Baccin 2020, Cain 2020, CellChatDB v2, CellTalkDB, ConnectomeDB2025, Ding 2016, LIANA mouse consensus, NicheNet v1, Skelly 2018, Yuzwa 2016; FGF signalling; secreted signaling; inferred from the human pair; GrowthFactor; secreted ligand; curators' verdict: not expressed; PMID 4393358, 16597617, 23403721, 8663044
- Fgf7 (Fibroblast growth factor 7): listed by Baccin 2020, Cain 2020, CellChatDB v2, CellTalkDB, ConnectomeDB2025, Ding 2016, LIANA mouse consensus, NicheNet v1, Skelly 2018, Yuzwa 2016; FGF signalling; secreted signaling; inferred from the human pair; GrowthFactor; secreted ligand; curators' verdict: correct; PMID 4393358, 16597617, 23403721, 7687739
- Fgf9 (Fibroblast growth factor 9): listed by Baccin 2020, Cain 2020, CellChatDB v2, CellTalkDB, ConnectomeDB2025, Ding 2016, LIANA mouse consensus, NicheNet v1, Skelly 2018, Yuzwa 2016; FGF signalling; secreted signaling; GrowthFactor; secreted ligand; curators' verdict: not expressed; PMID 4393358, 16597617, 23403721, 8576175, 8663044
- Fgf15 (Fibroblast growth factor 15): listed by Baccin 2020, Cain 2020, CellChatDB v2, CellTalkDB, ConnectomeDB2025, Ding 2016, LIANA mouse consensus, NicheNet v1, Skelly 2018; FGF signalling; secreted signaling; inferred from the human pair; GrowthFactor; secreted ligand; curators' verdict: not expressed; PMID 4393358, 16597617
- Fgf16 (Fibroblast growth factor 16): listed by Baccin 2020, Cain 2020, CellChatDB v2, CellTalkDB, ConnectomeDB2025, Ding 2016, LIANA mouse consensus, NicheNet v1, Skelly 2018; FGF signalling; secreted signaling; inferred from the human pair; GrowthFactor; secreted ligand; curators' verdict: not expressed; PMID 4393358, 16597617, 23403721, 15621532
- Fgf17 (Fibroblast growth factor 17): listed by Baccin 2020, Cain 2020, CellChatDB v2, CellTalkDB, ConnectomeDB2025, Ding 2016, LIANA mouse consensus, NicheNet v1, Skelly 2018; FGF signalling; secreted signaling; GrowthFactor; secreted ligand; curators' verdict: not expressed; PMID 4393358, 16597617, 10381577, 10751172
- Fgf18 (Fibroblast growth factor 18): listed by Baccin 2020, Cain 2020, CellChatDB v2, CellTalkDB, ConnectomeDB2025, Ding 2016, LIANA mouse consensus, NicheNet v1, Skelly 2018; FGF signalling; secreted signaling; inferred from the human pair; GrowthFactor; secreted ligand; curators' verdict: correct; PMID 4393358, 16093398, 16597617, 10751172
- Fgf4 (Fibroblast growth factor 4): listed by Baccin 2020, Cain 2020, CellChatDB v2, CellTalkDB, ConnectomeDB2025, Ding 2016, LIANA mouse consensus, NicheNet v1, Skelly 2018; FGF signalling; secreted signaling; inferred from the human pair; GrowthFactor; secreted ligand; curators' verdict: not expressed; PMID 4393358, 16597617, 23403721, 11486033
- Fgf5 (Fibroblast growth factor 5): listed by Baccin 2020, Cain 2020, CellChatDB v2, CellTalkDB, ConnectomeDB2025, Ding 2016, LIANA mouse consensus, NicheNet v1, Skelly 2018; FGF signalling; secreted signaling; inferred from the human pair; GrowthFactor; secreted ligand; curators' verdict: not expressed; PMID 4393358, 16597617, 23403721, 38637504, 8386828, 8663044
- Fgf8 (Fibroblast growth factor 8): listed by Baccin 2020, Cain 2020, CellChatDB v2, CellTalkDB, ConnectomeDB2025, Ding 2016, LIANA mouse consensus, NicheNet v1, Skelly 2018; FGF signalling; secreted signaling; inferred from the human pair; GrowthFactor; secreted ligand; curators' verdict: not expressed; PMID 4393358, 15830353, 8582274, 16597617, 8663044, 10751172
- Fgf22 (Fibroblast growth factor 22): listed by Baccin 2020, Cain 2020, CellChatDB v2, CellTalkDB, ConnectomeDB2025, LIANA mouse consensus, NicheNet v1, Skelly 2018; FGF signalling; secreted signaling; inferred from the human pair; GrowthFactor; other ligand; curators' verdict: not expressed; PMID 4393358, 16597617, 12591959
- Fgf23 (Fibroblast growth factor 23): listed by Baccin 2020, Cain 2020, CellTalkDB, ConnectomeDB2025, LIANA mouse consensus, NicheNet v1, Skelly 2018; inferred from the human pair; GrowthFactor; secreted ligand; curators' verdict: not expressed; PMID 16597617, 16081635
- Fgf11 (Fibroblast growth factor 11): listed by Cain 2020, CellTalkDB, Ding 2016, LIANA mouse consensus, NicheNet v1, Skelly 2018; PMID 16597617
- Fgf12 (Fibroblast growth factor 12): listed by Cain 2020, CellTalkDB, Ding 2016, LIANA mouse consensus, NicheNet v1, Skelly 2018; PMID 16597617
- Fgf13 (Fibroblast growth factor 13): listed by Cain 2020, CellTalkDB, Ding 2016, LIANA mouse consensus, NicheNet v1, Skelly 2018; PMID 16597617
- Fgf14 (Fibroblast growth factor 14): listed by Cain 2020, CellTalkDB, Ding 2016, LIANA mouse consensus, NicheNet v1, Skelly 2018; PMID 16597617
- Ncam1 (Neural cell adhesion molecule 1): listed by Baccin 2020, Cain 2020, ConnectomeDB2025, LIANA mouse consensus, NicheNet v1, Skelly 2018; inferred from the human pair; predicted; membrane ligand; curators' verdict: correct; PMID 12121226, 21710437
- Pf4 (Platelet factor 4): listed by Baccin 2020, Cain 2020, CellTalkDB, LIANA mouse consensus, NicheNet v1, Skelly 2018; Chemokine; secreted ligand; curators' verdict: not expressed; PMID 9558385
- Fgf20 (Fibroblast growth factor 20): listed by CellChatDB v2, CellTalkDB, ConnectomeDB2025, LIANA mouse consensus, NicheNet v1; FGF signalling; secreted signaling; predicted; PMID 4393358, 23112089, 16597617, 15621532
- Fgf21 (Fibroblast growth factor 21): listed by Cain 2020, CellTalkDB, ConnectomeDB2025, LIANA mouse consensus, Skelly 2018; inferred from the human pair; PMID 16597617
- L1cam (Neural cell adhesion molecule L1): listed by Cain 2020, LIANA mouse consensus, Skelly 2018
- Ccn2 (CCN family member 2): listed by CellTalkDB, ConnectomeDB2025; inferred from the human pair; PMID 23142580
- Ctgf: listed by Baccin 2020, NicheNet v1; predicted; GrowthFactor; secreted ligand; curators' verdict: correct; PMID 23142580
- App (Amyloid-beta precursor protein): listed by NicheNet v1; predicted
- Bmp2 (Bone morphogenetic protein 2): listed by NicheNet v1; predicted
- Bmp4 (Bone morphogenetic protein 4): listed by NicheNet v1; predicted
- Fam3b (Protein FAM3B): listed by ConnectomeDB2025; inferred from the human pair; PMID 33975953
- Kl (Klotho): listed by NicheNet v1; predicted
- Pik3cb (Phosphatidylinositol 4,5-bisphosphate 3-kinase catalytic subunit beta isoform): listed by NicheNet v1; predicted
- Tff1 (Trefoil factor 1): listed by NicheNet v1; predicted
- Timp1 (Metalloproteinase inhibitor 1): listed by LIANA mouse consensus
- Vegfd (Vascular endothelial growth factor D): listed by CellTalkDB; PMID 15215251

Receptor: Fgfr2
Protein name: Fibroblast growth factor receptor 2